CERKL (Homo sapiens): relations recorded in Comparative Toxicogenomics Database
This database curates links between chemicals and genes. Its gene-to-gene pairs are inferred by rule, often only because both genes are linked to the same chemical, so the cited papers may not show a direct effect.

CERKL has its expression controlled by TGFB1 [PMID 30165855].
CERKL is affected by 1-chloro-2,4-dinitrobenzene [PMID 17374397]; 17beta-estradiol [PMID 30165855]; 2-palmitoylglycerol [PMID 37199045]; 4,4'-sulfonyldiphenol [PMID 31601247]; 4-(ethoxymethylene)-2-phenyloxazol-5-one [PMID 17374397]; CGP 52608 [PMID 28238834]; Diallyl sulfide [PMID 36758788]; N(alpha)-methyl-L-tryptophan [PMID 31054353]; N-Nitrosopyrrolidine [PMID 32234424]; aristolochic acid A [PMID 33212167]; benzo[a]pyrene [PMID 27901495]; diallyl disulfide [PMID 36758788]; doxorubicin [PMID 29803840]; fulvestrant [PMID 31601247]; methylparaben [PMID 31745603]; nickel sulfate [PMID 17374397]; perfluorooctanoic acid [PMID 36326898].
CERKL is in a complex with RORA.